lead acetate (part 7 of 8)
Rattus norvegicus, Comparative Toxicogenomics Database, MeSH C008261

- lead acetate results in increased negative regulation of CD4-positive, alpha-beta T cell differentiation, in Thymus Gland (PMID 23058909)
- lead acetate results in increased negative regulation of CD4-positive, alpha-beta T cell differentiation, in Spleen (PMID 23058909)
- lead acetate results in increased negative regulation of CD4-positive, alpha-beta T cell differentiation, in Lymph Nodes (PMID 23058909)
- lead acetate results in increased negative regulation of cell migration, in Brain, Microglia, Cells, Cultured (PMID 38281554)
- [lead acetate results in increased negative regulation of store-operated calcium entry] which results in increased negative regulation of cell migration, in Brain, Microglia, Cells, Cultured (PMID 38281554)
- lead acetate inhibits the reaction [Diethylhexyl Phthalate results in increased negative regulation of dehydroepiandrosterone secretion], in Blood, Serum (PMID 30523571)
- [lead acetate results in increased abundance of Lead] which results in increased negative regulation of dendritic spine development, in CA1 Region, Hippocampal, Neurons, Dendrites (PMID 29476096)
- NLGN1 protein inhibits the reaction [[lead acetate results in increased abundance of Lead] which results in increased negative regulation of dendritic spine development], in CA1 Region, Hippocampal, Neurons, Dendrites, Cells, Cultured (PMID 29476096)
- epigallocatechin gallate inhibits the reaction [lead acetate results in increased negative regulation of estradiol secretion], in Serum (PMID 31054310)
- lead acetate results in increased negative regulation of estradiol secretion, in Serum (PMID 31054310)
- lead acetate results in increased negative regulation of feeding behavior (PMID 32208856)
- Cholecalciferol inhibits the reaction [lead acetate results in increased negative regulation of flagellated sperm motility], in Epididymis, Spermatozoa (PMID 34051273)
- lead acetate results in increased negative regulation of flagellated sperm motility, in Epididymis, Spermatozoa (PMID 34051273)
- lead acetate results in increased negative regulation of glutathione biosynthetic process, in Lung (PMID 38530053)
- sinapinic acid inhibits the reaction [lead acetate results in increased negative regulation of glutathione biosynthetic process], in Lung (PMID 38530053)
- epigallocatechin gallate inhibits the reaction [lead acetate results in increased negative regulation of glutathione peroxidase activity], in Testis (PMID 31054310)
- lead acetate results in increased negative regulation of glutathione peroxidase activity, in Testis (PMID 31054310)
- lead acetate results in increased negative regulation of hydrolase activity, in Liver (PMID 28817314)
- [lead acetate results in increased abundance of Lead] which results in increased negative regulation of long-term synaptic potentiation, in CA3 Region, Hippocampal, CA1 Region, Hippocampal (PMID 29476096)
- lead acetate results in increased negative regulation of long-term synaptic potentiation, in Hippocampus, Neurons (PMID 22952811)
- Minocycline inhibits the reaction [lead acetate results in increased negative regulation of long-term synaptic potentiation], in Hippocampus, Neurons (PMID 22952811)
- lead acetate results in increased negative regulation of lysozyme activity, in Lung (PMID 22581110)
- lead acetate results in increased negative regulation of mitotic cell cycle, in Hematopoietic Stem Cells (PMID 25800560)
- lead acetate promotes the reaction [Zinc Oxide results in increased negative regulation of multicellular organism growth], in Body Regions (PMID 34553816)
- lead acetate results in increased negative regulation of multicellular organism growth, in Body Regions (PMID 34553816)
- Zinc Oxide promotes the reaction [lead acetate results in increased negative regulation of multicellular organism growth], in Body Regions (PMID 34553816)
- epigallocatechin gallate inhibits the reaction [lead acetate results in increased negative regulation of organ growth], in Testis (PMID 31054310)
- epigallocatechin gallate inhibits the reaction [lead acetate results in increased negative regulation of organ growth], in Seminal Vesicles (PMID 31054310)
- lead acetate results in increased negative regulation of organ growth, in Testis (PMID 31054310)
- lead acetate results in increased negative regulation of organ growth, in Seminal Vesicles (PMID 31054310)
- lead acetate affects negative regulation of plasminogen activation, in Tissues (PMID 2143947)
- lead acetate results in increased negative regulation of store-operated calcium entry, in Brain, Microglia, Cells, Cultured (PMID 38281554)
- Cholecalciferol inhibits the reaction [lead acetate results in increased negative regulation of superoxide dismutase activity], in Testis (PMID 34051273)
- epigallocatechin gallate inhibits the reaction [lead acetate results in increased negative regulation of superoxide dismutase activity], in Testis (PMID 31054310)
- gossypin inhibits the reaction [lead acetate results in increased negative regulation of superoxide dismutase activity], in Brain (PMID 19647414)
- Hemin inhibits the reaction [lead acetate results in increased negative regulation of superoxide dismutase activity], in Hippocampus (PMID 29797346)
- Hemin inhibits the reaction [lead acetate results in increased negative regulation of superoxide dismutase activity], in Frontal Lobe (PMID 29797346)
- lead acetate results in increased negative regulation of superoxide dismutase activity, in Testis (PMID 31054310, 34051273)
- lead acetate results in increased negative regulation of superoxide dismutase activity, in Brain (PMID 19647414)
- lead acetate results in increased negative regulation of superoxide dismutase activity, in Hippocampus (PMID 29797346)
- lead acetate results in increased negative regulation of superoxide dismutase activity, in Frontal Lobe (PMID 29797346)
- [lead acetate results in increased abundance of Lead] which results in increased negative regulation of synaptic vesicle clustering, in Hippocampus, Neurons, Synaptic Vesicles (PMID 35367965)
- Cholecalciferol inhibits the reaction [lead acetate results in increased negative regulation of testosterone secretion], in Serum (PMID 34051273)
- epigallocatechin gallate inhibits the reaction [lead acetate results in increased negative regulation of testosterone secretion], in Serum (PMID 31054310)
- lead acetate results in increased negative regulation of testosterone secretion, in Serum (PMID 31054310, 34051273)
- lead acetate promotes the reaction [Zinc Oxide results in increased negative regulation of thyroid hormone generation], in Serum (PMID 34553816)
- lead acetate promotes the reaction [[Zinc Oxide results in increased negative regulation of thyroid hormone generation] which results in decreased secretion of Thyroxine], in Thyroid Gland (PMID 34553816)
- lead acetate promotes the reaction [[Zinc Oxide results in increased negative regulation of thyroid hormone generation] which results in decreased secretion of Triiodothyronine], in Thyroid Gland (PMID 34553816)
- lead acetate results in increased negative regulation of thyroid hormone generation, in Serum (PMID 34553816)
- [lead acetate results in increased negative regulation of thyroid hormone generation] which results in decreased secretion of Thyroxine, in Serum (PMID 34553816)
- [lead acetate results in increased negative regulation of thyroid hormone generation] which results in decreased secretion of Triiodothyronine, in Serum (PMID 34553816)
- Zinc Oxide promotes the reaction [lead acetate results in increased negative regulation of thyroid hormone generation], in Serum (PMID 34553816)
- Zinc Oxide promotes the reaction [[lead acetate results in increased negative regulation of thyroid hormone generation] which results in decreased secretion of Thyroxine], in Serum (PMID 34553816)
- Zinc Oxide promotes the reaction [[lead acetate results in increased negative regulation of thyroid hormone generation] which results in decreased secretion of Triiodothyronine], in Serum (PMID 34553816)
- lead acetate results in increased negative regulation of transferase activity, in Liver (PMID 28817314)
- [lead acetate results in increased positive regulation of regulatory T cell differentiation] which results in increased negative regulation of type IV hypersensitivity, in Skin (PMID 23058909)
- [lead acetate results in increased abundance of Lead] which results in decreased neurogenesis, in CA1 Region, Hippocampal (PMID 33978298)
- Resveratrol inhibits the reaction [[lead acetate results in increased abundance of Lead] which results in decreased neurogenesis], in CA1 Region, Hippocampal (PMID 33978298)
- [lead acetate results in increased abundance of Lead] which results in increased neuron apoptotic process, in CA1 Region, Hippocampal, Neurons (PMID 33978298)
- Resveratrol inhibits the reaction [[lead acetate results in increased abundance of Lead] which results in increased neuron apoptotic process], in CA1 Region, Hippocampal, Neurons (PMID 33978298)
- HDAC4 protein affects the reaction [[lead acetate results in increased abundance of Lead] which results in decreased neuron projection], in PC12 Cells (PMID 33080273)
- HDAC4 protein affects the reaction [PPP1R12A protein affects the reaction [[lead acetate results in increased abundance of Lead] which results in decreased neuron projection]], in PC12 Cells (PMID 33080273)
- [lead acetate results in increased abundance of Lead] which results in decreased neuron projection, in PC12 Cells (PMID 33080273)
- LMK-235 inhibits the reaction [[lead acetate results in increased abundance of Lead] which results in decreased neuron projection], in PC12 Cells (PMID 33080273)
- PPP1R12A protein affects the reaction [[lead acetate results in increased abundance of Lead] which results in decreased neuron projection], in PC12 Cells (PMID 33080273)
- trichostatin A inhibits the reaction [[lead acetate results in increased abundance of Lead] which results in decreased neuron projection], in PC12 Cells (PMID 33080273)
- HDAC4 protein affects the reaction [[lead acetate results in increased abundance of Lead] which results in decreased neuron projection development], in PC12 Cells (PMID 33080273)
- HDAC4 protein inhibits the reaction [PPP1R12A protein affects the reaction [[lead acetate results in increased abundance of Lead] which results in decreased neuron projection development]], in PC12 Cells (PMID 33080273)
- [lead acetate results in increased abundance of Lead] inhibits the reaction [NGF protein results in increased neuron projection development], in PC12 Cells (PMID 39947421)
- [lead acetate results in increased abundance of Lead] which results in decreased neuron projection development, in PC12 Cells (PMID 33080273)
- LMK-235 inhibits the reaction [[lead acetate results in increased abundance of Lead] which results in decreased neuron projection development], in PC12 Cells (PMID 33080273)
- PPP1R12A protein affects the reaction [[lead acetate results in increased abundance of Lead] which results in decreased neuron projection development], in PC12 Cells (PMID 33080273)
- trichostatin A inhibits the reaction [[lead acetate results in increased abundance of Lead] which results in decreased neuron projection development], in PC12 Cells (PMID 33080273)
- lead acetate results in increased nitric oxide biosynthetic process, in Kidney (PMID 30980911)
- [lead acetate results in increased nitric oxide biosynthetic process] which results in increased abundance of Nitrites, in Kidney (PMID 30980911)
- sodium bisulfide inhibits the reaction [[lead acetate results in increased nitric oxide biosynthetic process] which results in increased abundance of Nitrites], in Kidney (PMID 30980911)
- sodium boranocarbonate inhibits the reaction [[lead acetate results in increased nitric oxide biosynthetic process] which results in increased abundance of Nitrites], in Kidney (PMID 30980911)
- lead acetate affects nitric oxide metabolic process, in Aorta (PMID 32791093)
- [lead acetate affects nitric oxide metabolic process] which results in increased secretion of Nitric Oxide, in Aorta (PMID 32791093)
- [lead acetate results in increased abundance of Lead] which affects nitric oxide metabolic process, in Serum (PMID 35752206)
- [[lead acetate results in increased abundance of Lead] which affects nitric oxide metabolic process] which results in increased abundance of Nitric Oxide, in Serum (PMID 35752206)
- [Losartan co-treated with PD 123319] inhibits the reaction [[lead acetate affects nitric oxide metabolic process] which results in increased secretion of Nitric Oxide], in Aorta (PMID 32791093)
- [Losartan co-treated with PD 123319] inhibits the reaction [[Phenylephrine co-treated with lead acetate] affects nitric oxide metabolic process], in Aorta (PMID 32791093)
- Losartan inhibits the reaction [[lead acetate affects nitric oxide metabolic process] which results in increased secretion of Nitric Oxide], in Aorta (PMID 32791093)
- Losartan inhibits the reaction [[Phenylephrine co-treated with lead acetate] affects nitric oxide metabolic process], in Aorta (PMID 32791093)
- NG-Nitroarginine Methyl Ester inhibits the reaction [[lead acetate affects nitric oxide metabolic process] which results in increased secretion of Nitric Oxide], in Aorta (PMID 32791093)
- NG-Nitroarginine Methyl Ester inhibits the reaction [[Phenylephrine co-treated with lead acetate] affects nitric oxide metabolic process], in Aorta (PMID 32791093)
- PD 123319 inhibits the reaction [[lead acetate affects nitric oxide metabolic process] which results in increased secretion of Nitric Oxide], in Aorta (PMID 32791093)
- PD 123319 inhibits the reaction [[Phenylephrine co-treated with lead acetate] affects nitric oxide metabolic process], in Aorta (PMID 32791093)
- [Phenylephrine co-treated with lead acetate] affects nitric oxide metabolic process, in Aorta (PMID 32791093)
- Silybin inhibits the reaction [[[lead acetate results in increased abundance of Lead] which affects nitric oxide metabolic process] which results in increased abundance of Nitric Oxide], in Serum (PMID 35752206)
- Wortmannin inhibits the reaction [[lead acetate affects nitric oxide metabolic process] which results in increased secretion of Nitric Oxide], in Aorta (PMID 32791093)
- Wortmannin inhibits the reaction [[Phenylephrine co-treated with lead acetate] affects nitric oxide metabolic process], in Aorta (PMID 32791093)
- lead acetate results in increased norepinephrine biosynthetic process, in Brain (PMID 2604901)
- [lead acetate results in increased abundance of Lead] which results in decreased nuclear membrane organization, in Hippocampus, Neurons (PMID 30905827)
- [lead acetate results in increased abundance of Lead] which results in decreased nucleus organization, in Hippocampus, Neurons (PMID 30905827)
- [sodium arsenite co-treated with Cadmium Chloride co-treated with lead acetate] results in increased positive regulation of apoptotic DNA fragmentation, in Astrocytes, Cell Line, Tumor (PMID 26396915)
- Hemin inhibits the reaction [lead acetate results in increased positive regulation of apoptotic process], in CA1 Region, Hippocampal (PMID 29797346)
- Hemin inhibits the reaction [lead acetate results in increased positive regulation of apoptotic process], in Frontal Lobe (PMID 29797346)
- lead acetate results in increased positive regulation of apoptotic process, in Hippocampus (PMID 22811615, 23086308, 24806610)
- lead acetate results in increased positive regulation of apoptotic process, in Osteoblasts, Cells, Cultured (PMID 21712424)
- lead acetate results in increased positive regulation of apoptotic process, in Hippocampus, Neurons (PMID 22952811)
- lead acetate results in increased positive regulation of apoptotic process, in Brain (PMID 27492863)
- lead acetate results in increased positive regulation of apoptotic process, in CA1 Region, Hippocampal (PMID 29797346)
- lead acetate results in increased positive regulation of apoptotic process, in Frontal Lobe (PMID 29797346)
- lead acetate results in increased positive regulation of apoptotic process, in Hippocampus, PC12 Cells (PMID 37866543)
- Minocycline inhibits the reaction [lead acetate results in increased positive regulation of apoptotic process], in Hippocampus, Neurons, Cells, Cultured (PMID 22952811)
- RBBP4 protein inhibits the reaction [lead acetate results in increased positive regulation of apoptotic process], in Hippocampus, PC12 Cells (PMID 37866543)
- [sodium arsenite co-treated with lead acetate co-treated with Cadmium Chloride] results in increased positive regulation of apoptotic process, in Cerebral Cortex (PMID 23680456)
- [sodium arsenite co-treated with lead acetate co-treated with Cadmium Chloride] results in increased positive regulation of apoptotic process, in Optic Nerve (PMID 23680456)
- [sodium arsenite co-treated with lead acetate co-treated with Cadmium Chloride] results in increased positive regulation of apoptotic process, in Retina (PMID 23680456)
- lead acetate results in increased positive regulation of astrocyte activation, in Hippocampus (PMID 32879255)
- lead acetate results in increased positive regulation of autophagosome assembly, in Hippocampus (PMID 22811615)
- lead acetate results in increased positive regulation of autophagosome assembly, in Hippocampus, Astrocytes, Cells, Cultured (PMID 32879255)
- [lead acetate results in increased abundance of Lead] which results in increased positive regulation of autophagy, in Hippocampus, Neurons, Autophagosomes (PMID 36652739)
- lead acetate results in increased positive regulation of autophagy, in Hippocampus (PMID 32879255)
- lead acetate results in increased positive regulation of autophagy of mitochondrion, in Hippocampus (PMID 24806610)
- lead acetate results in increased positive regulation of blood pressure, in Cardiovascular System (PMID 29457680)
- lead acetate results in decreased positive regulation of canonical Wnt signaling pathway, in CA1 Region, Hippocampal, Pyramidal Cells (PMID 24999626)
- lead acetate results in decreased positive regulation of canonical Wnt signaling pathway, in Hippocampus, Neurons, Cells, Cultured (PMID 24999626)
- [lead acetate results in decreased positive regulation of canonical Wnt signaling pathway] which results in decreased positive regulation of synapse assembly, in CA1 Region, Hippocampal, Pyramidal Cells (PMID 24999626)
- [lead acetate results in decreased positive regulation of canonical Wnt signaling pathway] which results in decreased positive regulation of synapse assembly, in Hippocampus, Neurons, Cells, Cultured (PMID 24999626)
- Cholecalciferol inhibits the reaction [lead acetate results in increased positive regulation of cell death], in Epididymis, Spermatozoa (PMID 34051273)
- lead acetate results in increased positive regulation of cell death, in Testis (PMID 25981801)
- lead acetate results in increased positive regulation of cell death, in Epididymis, Spermatozoa (PMID 34051273)
- CAT inhibits the reaction [[sodium arsenite co-treated with Cadmium Chloride co-treated with lead acetate] results in increased positive regulation of cell migration], in Liver, Epithelial Cells, Cell Line (PMID 39722890)
- GCLC inhibits the reaction [[sodium arsenite co-treated with Cadmium Chloride co-treated with lead acetate] results in increased positive regulation of cell migration], in Liver, Epithelial Cells, Cell Line (PMID 39722890)
- [geraniol affects the susceptibility to lead acetate] which results in increased positive regulation of cellular extravasation, in Liver, Leukocytes, Mononuclear (PMID 28817314)
- lead acetate results in increased positive regulation of cellular extravasation, in Liver, Leukocytes, Mononuclear (PMID 28817314)
- Hemin inhibits the reaction [lead acetate results in increased positive regulation of cellular response to oxidative stress], in Hippocampus (PMID 29797346)
- Hemin inhibits the reaction [lead acetate results in increased positive regulation of cellular response to oxidative stress], in Frontal Lobe (PMID 29797346)
- lead acetate results in increased positive regulation of cellular response to oxidative stress, in Hippocampus (PMID 29797346)
- lead acetate results in increased positive regulation of cellular response to oxidative stress, in Frontal Lobe (PMID 29797346)
- [sodium arsenite co-treated with Cadmium Chloride co-treated with lead acetate] results in increased positive regulation of cytokine production involved in inflammatory response, in Astrocytes, Cell Line, Tumor (PMID 26396915)
- lead acetate results in increased positive regulation of cytosolic calcium ion concentration, in Osteoblasts, Cells, Cultured (PMID 21712424)
- [sodium arsenite co-treated with lead acetate co-treated with Cadmium Chloride] results in increased positive regulation of ERK1 and ERK2 cascade, in Brain, Astrocytes (PMID 24481447)
- [[sodium arsenite co-treated with lead acetate co-treated with Cadmium Chloride] results in increased positive regulation of ERK1 and ERK2 cascade] which results in increased phosphorylation of CDK5 protein, in Brain, Astrocytes (PMID 24481447)
- lead acetate results in decreased positive regulation of glutathione peroxidase activity, in Heart (PMID 22534743)
- lead acetate results in decreased positive regulation of glutathione peroxidase activity, in Neocortex (PMID 22197700)
- lead acetate results in decreased positive regulation of glutathione peroxidase activity, in Cerebellar Cortex (PMID 22197700)
- lead acetate results in decreased positive regulation of glutathione peroxidase activity, in Hippocampus (PMID 22197700)
- lead acetate results in decreased positive regulation of glutathione peroxidase activity, in Blood (PMID 24222729)
- lead acetate results in increased positive regulation of glutathione peroxidase activity, in Blood (PMID 24970117)
- lead acetate results in increased positive regulation of glutathione peroxidase activity, in Tissues (PMID 24970117)
- [Zinc co-treated with Iron co-treated with Calcium] inhibits the reaction [lead acetate results in decreased positive regulation of glutathione peroxidase activity], in Heart (PMID 22534743)
- lead acetate results in increased positive regulation of heart rate, in Heart (PMID 29457680)
- lead acetate results in increased positive regulation of inflammatory response, in Lung (PMID 38530053)
- sinapinic acid inhibits the reaction [lead acetate results in increased positive regulation of inflammatory response], in Lung (PMID 38530053)
- lead acetate results in increased positive regulation of JNK cascade, in Brain (PMID 25088297)
- Proanthocyanidins inhibits the reaction [lead acetate results in increased positive regulation of JNK cascade], in Brain (PMID 25088297)
- [sodium arsenite co-treated with lead acetate co-treated with Cadmium Chloride] results in increased positive regulation of JNK cascade, in Brain, Astrocytes (PMID 24481447)
- [[sodium arsenite co-treated with lead acetate co-treated with Cadmium Chloride] results in increased positive regulation of JNK cascade] which results in increased phosphorylation of CDK5 protein, in Brain, Astrocytes (PMID 24481447)
- lead acetate results in increased positive regulation of leukocyte chemotaxis, in Lung (PMID 22581110)
- lead acetate results in increased positive regulation of lipase activity, in Plasma (PMID 30251767)
- Plant Oils inhibits the reaction [lead acetate results in increased positive regulation of lipase activity], in Plasma (PMID 30251767)
- gossypin inhibits the reaction [lead acetate results in increased positive regulation of lipid catabolic process], in Brain (PMID 19647414)
- lead acetate inhibits the reaction [Diethylhexyl Phthalate results in increased positive regulation of lipid catabolic process], in Brain, Hippocampus (PMID 30523571)
- lead acetate results in increased positive regulation of lipid catabolic process, in Brain (PMID 19647414)
- lead acetate results in increased positive regulation of lipid catabolic process, in Lung (PMID 38530053)
- sinapinic acid inhibits the reaction [lead acetate results in increased positive regulation of lipid catabolic process], in Lung (PMID 38530053)
- lead acetate results in decreased positive regulation of locomotion involved in locomotory behavior (PMID 27492863)
- lead acetate results in increased positive regulation of lysozyme activity, in Blood (PMID 22581110)
- lead acetate results in increased positive regulation of lysozyme activity, in Kidney (PMID 22581110)
- lead acetate results in increased positive regulation of microglial cell activation, in Hippocampus, Microglia (PMID 22952811)
- lead acetate results in increased positive regulation of microglial cell activation, in Cerebral Cortex, Microglia, Cells, Cultured (PMID 22952811)
- lead acetate results in increased positive regulation of microglial cell activation, in Brain, Microglia, Cells, Cultured (PMID 38281554)
- Minocycline inhibits the reaction [lead acetate results in increased positive regulation of microglial cell activation], in Cerebral Cortex, Microglia, Cells, Cultured (PMID 22952811)
- lead acetate results in decreased positive regulation of mitochondrial membrane potential, in Testis (PMID 25981801)
- [sodium arsenite co-treated with lead acetate co-treated with Cadmium Chloride] results in decreased positive regulation of neural retina development, in Retinal Ganglion Cells (PMID 23680456)
- 2-(4-morpholinyl)-8-phenyl-4H-1-benzopyran-4-one inhibits the reaction [[lead acetate results in increased abundance of Lead] which results in increased positive regulation of neuron death], in Hippocampus, Neurons, Cells, Cultured (PMID 18353414)
- 2-bromo-12,13-dihydro-5-indolo(2,3-a)pyrrolo(3,4-c)carbazole-5,7(6H)-dione inhibits the reaction [[lead acetate results in increased abundance of Lead] which results in increased positive regulation of neuron death], in Hippocampus, Neurons, Cells, Cultured (PMID 18353414)
- [lead acetate results in increased abundance of Lead] which results in increased positive regulation of neuron death, in Hippocampus, Neurons, Cells, Cultured (PMID 18353414)
- Wortmannin inhibits the reaction [[lead acetate results in increased abundance of Lead] which results in increased positive regulation of neuron death], in Hippocampus, Neurons, Cells, Cultured (PMID 18353414)
- lead acetate results in increased positive regulation of nitric oxide biosynthetic process, in Liver (PMID 30251767)
- lead acetate results in increased positive regulation of nitric oxide biosynthetic process, in Plasma (PMID 30251767)
- Plant Oils inhibits the reaction [lead acetate results in increased positive regulation of nitric oxide biosynthetic process], in Liver (PMID 30251767)
- Plant Oils inhibits the reaction [lead acetate results in increased positive regulation of nitric oxide biosynthetic process], in Plasma (PMID 30251767)
- lead acetate promotes the reaction [Zinc Oxide results in increased positive regulation of organ growth], in Thyroid Gland (PMID 34553816)
- lead acetate results in decreased positive regulation of organ growth, in Brain (PMID 27492863)
- lead acetate results in increased positive regulation of organ growth, in Thyroid Gland (PMID 34553816)
- Zinc Oxide promotes the reaction [lead acetate results in increased positive regulation of organ growth], in Thyroid Gland (PMID 34553816)
- lead acetate results in increased positive regulation of p38MAPK cascade, in Brain (PMID 25088297)
- lead acetate results in increased positive regulation of p38MAPK cascade, in Stellate Ganglion (PMID 29457680)
